MSC
Type: protein
Organism: Homo sapiens
Identifier: O60682
Protein name: Musculin

Curated causal relations that act on it:
- F2RL1 (Proteinase-activated receptor 2) represses the expression of MSC by transcriptional regulation (indirect).
  Evidence (PMID 21072196; Homo sapiens): PAR-2 activation up-regulated four genes more than 5 fold (DUSP6, WWOX, AREG, SERPINB2) and down-regulated another six genes more than 3 fold (TXNIP, RARG, ITGB4, CTSD, MSC and TM4SF15).